Text mining of the figure suggests these Homo sapiens genes: APC, CD86, CD80, CD28, BCR, IL4, CCR7

Caption: The development of PI3K inhibitors represents a promising strategy to enhance the efficacy of cancer vaccines through the modulation of immune responses. Cancer vaccines enable APCs to process and present antigens, stimulating naïve T cells through interactions with CD80/CD86 and TCRs. This leads to the differentiation of T cells into memory T cells and CTLs while simultaneously activating B cells and driving their maturation into plasma cells through the PI3K pathway. However, excessive PI3K signaling may lead to immune suppression, manifesting as T cell exhaustion and expansion of Tregs. PI3K inhibitors mitigate these effects by reducing Tregs and restoring T cell homing and activation, thereby boosting memory and effector T cell responses. When used alongside cancer vaccines, PI3K inhibitors enhance immune activation, strengthening both cellular and humoral responses to produce a more robust antitumor effect
Paper: Targeting PI3K Signaling to Overcome Tumor Immunosuppression: Synergistic Strategies to Enhance Cancer Vaccine Efficacy. Ran Cui, et al. Vaccines (Basel). 2025 Mar;13(3). PMC11946485, F5
Pathway figure: Development of PI3K inhibitors represents a promising strategy to enhance the efficacy of cancer vaccines through the modulation of immune responses
